SB 242784
Homo sapiens, Comparative Toxicogenomics Database, MeSH C118025

Effects on cell and tissue processes:
- SB 242784 results in decreased bone resorption, in Osteoclasts (PMID 12713834)
